Pathway figure: Understanding of Immune Escape Mechanisms and Advances in Cancer Immunotherapy
Paper: Understanding of Immune Escape Mechanisms and Advances in Cancer Immunotherapy. Nasrin Aktar, et al. J Oncol. 2022;2022:8901326. PMC8989557, F2
Automatic matches of the figure's words to Homo sapiens gene names (unchecked): JAK1, JAK2, CTLA4, CD28, APCS, STAT2, STAT1, STAT3
Automatic matches of the figure's words to Mus musculus gene names (unchecked): Jak1, Jak2, Ctla4, Cd28, Apcs, ag, Stat2, Stat1, Stat3

Caption: Multiple pathways of tumor immune escape mechanism. (a) IFN-γ--JAK1/JAK2-STAT1/2/3-IRF1 axis mainly regulates the expression of PD-L1 []. If the expression of IFN-γ increases, the expression of PD-L1 will increase. The PD-1/PD-L1 pathway was activated and induced T cell inactivation. (b) IFN-γ activates CTLA-4 expression through phosphorylation of Jak1/2-STAT1 and then competes with CD28 to bind to B7 [] that inhibits T cell activation. (c) IDO suppresses the immune response by metabolizing tryptophan []. Its metabolites inhibit T cell activation and promote tumor proliferation. (d) IDO expression in THP-1 cells increased M2-type cell polarization []. M2-type macrophages inhibit the immune system and promote tumor proliferation and metastasis. (e) T cells combine with tumor-associated antigens expressed by tumor cells to exert an immune effect.
